Receptor: NPY4R
Organism: Homo sapiens
Protein name: Neuropeptide Y receptor type 4

Ligands in cell-cell communication lists:
1. NPY (Pro-neuropeptide Y): listed by CellChatDB (via LIANA), CellChatDB v2, CellPhoneDB v5, CellTalkDB, Cellinker (via LIANA), ConnectomeDB2025, Guide to Pharmacology (via LIANA), HPMR (via LIANA), LIANA consensus, LRdb, NicheNet v1, NicheNet v2, OmniPath ligrecextra, Pavlicev 2017, Ramilowski 2015, connectomeDB2020, iTALK; NPY signalling; secreted signaling; KEGG: hsa04080; Signaling by Pro-neuregulin; ligand-receptor; secreted ligand; literature supported; stimulation; PMID 7592911, 7493937, 15966750
2. PPY (Pancreatic polypeptide prohormone): listed by CellChatDB (via LIANA), CellChatDB v2, CellPhoneDB (via LIANA), CellPhoneDB v5, CellTalkDB, Cellinker (via LIANA), ConnectomeDB2025, Guide to Pharmacology (via LIANA), LIANA consensus, LRdb, NicheNet v1, NicheNet v2, OmniPath ligrecextra, Pavlicev 2017, Ramilowski 2015, connectomeDB2020, iTALK; NPY signalling; secreted signaling; KEGG: hsa04080; Signaling by Peptide YY; ligand-receptor; secreted ligand; literature supported; stimulation; PMID 18767100, 8643460, 7493937, 16807358, 7592911, 35507650
3. PYY (Peptide YY): listed by CellChatDB (via LIANA), CellChatDB v2, CellPhoneDB (via LIANA), CellPhoneDB v5, CellTalkDB, Cellinker (via LIANA), ConnectomeDB2025, Guide to Pharmacology (via LIANA), LIANA consensus, LRdb, NicheNet v1, NicheNet v2, OmniPath ligrecextra, Pavlicev 2017, Ramilowski 2015, connectomeDB2020, iTALK; NPY signalling; secreted signaling; KEGG: hsa04080; Signaling by Peptide YY; ligand-receptor; secreted ligand; literature supported; stimulation; PMID 7592911, 7493937
4. (-)-Morphine: listed by MetaLinksDB; metabolite binding; score 382
5. 2-Arachidonyl Glycerol ether: listed by MetaLinksDB; metabolite binding; score 205
6. AGT (Angiotensinogen): listed by NicheNet v1; predicted
7. ANXA1 (Annexin A1): listed by NicheNet v1; predicted
8. APLN (Apelin): listed by NicheNet v1; predicted
9. APP (Amyloid-beta precursor protein): listed by NicheNet v1; predicted
10. Acetaldehyde: listed by MetaLinksDB; metabolite binding; score 322
11. Acetylcholine: listed by MetaLinksDB; metabolite activation; score 921
12. Adenosine: listed by MetaLinksDB; metabolite binding; score 921
13. Alfentanil: listed by MetaLinksDB; metabolite binding; score 273
14. Amitriptyline: listed by MetaLinksDB; metabolite binding; score 286
15. Amoxapine: listed by MetaLinksDB; metabolite binding; score 214
16. Amphetamine: listed by MetaLinksDB; metabolite binding; score 275
17. Anandamide: listed by MetaLinksDB; metabolite binding; score 211
18. C3 (Complement C3): listed by NicheNet v1; predicted
19. C5 (Complement C5): listed by NicheNet v1; predicted
20. CCL19 (C-C motif chemokine 19): listed by NicheNet v1; predicted
21. CCL20 (C-C motif chemokine 20): listed by NicheNet v1; predicted
22. CCL21 (C-C motif chemokine 21): listed by NicheNet v1; predicted
23. CCL25 (C-C motif chemokine 25): listed by NicheNet v1; predicted
24. CCL27 (C-C motif chemokine 27): listed by NicheNet v1; predicted
25. CCL28 (C-C motif chemokine 28): listed by NicheNet v1; predicted
26. CCL5 (C-C motif chemokine 5): listed by NicheNet v1; predicted
27. CORT (Cortistatin): listed by NicheNet v1; predicted
28. CXCL10 (C-X-C motif chemokine 10): listed by NicheNet v1; predicted
29. CXCL11 (C-X-C motif chemokine 11): listed by NicheNet v1; predicted
30. CXCL12 (Stromal cell-derived factor 1): listed by NicheNet v1; predicted
31. CXCL13 (C-X-C motif chemokine 13): listed by NicheNet v1; predicted
32. CXCL16 (C-X-C motif chemokine 16): listed by NicheNet v1; predicted
33. CXCL2 (C-X-C motif chemokine 2): listed by NicheNet v1; predicted
34. CXCL3 (C-X-C motif chemokine 3): listed by NicheNet v1; predicted
35. CXCL5 (C-X-C motif chemokine 5): listed by NicheNet v1; predicted
36. CXCL6 (C-X-C motif chemokine 6): listed by NicheNet v1; predicted
37. CXCL9 (C-X-C motif chemokine 9): listed by NicheNet v1; predicted
38. Carvedilol: listed by MetaLinksDB; metabolite binding; score 274
39. Chlorpromazine: listed by MetaLinksDB; metabolite binding; score 267
40. Ciprofloxacin: listed by MetaLinksDB; metabolite binding; score 282
41. Clenbuterol: listed by MetaLinksDB; metabolite binding; score 276
42. Cyclohexylamine: listed by MetaLinksDB; metabolite binding; score 307
43. D-Mannose: listed by MetaLinksDB; metabolite binding; score 322
44. Desipramine: listed by MetaLinksDB; metabolite binding; score 280
45. Dopamine: listed by MetaLinksDB; metabolite binding; score 925
46. GAL (Galanin peptides): listed by NicheNet v1; predicted
47. Glycine: listed by MetaLinksDB; metabolite binding; score 283
48. HEBP1 (Heme-binding protein 1): listed by NicheNet v1; predicted
49. Histamine: listed by MetaLinksDB; metabolite binding; score 935; metabolite activation
50. INSL5 (Insulin-like peptide INSL5): listed by NicheNet v1; predicted
51. KNG1 (Kininogen-1): listed by NicheNet v1; predicted
52. MG(0:0/20:4(5Z,8Z,11Z,14Z)/0:0): listed by MetaLinksDB; metabolite binding; score 910
53. NMS (Neuromedin-S): listed by NicheNet v1; predicted
54. NMU (Neuromedin-U): listed by NicheNet v1; predicted
55. NPB (Neuropeptide B): listed by NicheNet v1; predicted
56. NPW (Neuropeptide W): listed by NicheNet v1; predicted
57. Norepinephrine: listed by MetaLinksDB; metabolite binding; score 922
58. Nortriptyline: listed by MetaLinksDB; metabolite binding; score 286
59. Oxymetazoline: listed by MetaLinksDB; metabolite binding; score 270
60. PA(16:0/16:0): listed by MetaLinksDB; metabolite binding; score 322
61. PDYN (Proenkephalin-B): listed by NicheNet v1; predicted
62. PE(16:0/16:0): listed by MetaLinksDB; metabolite binding; score 322
63. PENK (Proenkephalin-A): listed by NicheNet v1; predicted
64. PF4 (Platelet factor 4): listed by NicheNet v1; predicted
65. PMCH (Pro-MCH): listed by NicheNet v1; predicted
66. PNOC (Prepronociceptin): listed by NicheNet v1; predicted
67. POMC (Pro-opiomelanocortin): listed by NicheNet v1; predicted
68. PPBP (Platelet basic protein): listed by NicheNet v1; predicted
69. Palmitic acid: listed by MetaLinksDB; metabolite binding; score 467; metabolite activation
70. Polyoxyethylene 40 monostearate: listed by MetaLinksDB; metabolite binding; score 287
71. Prazosin: listed by MetaLinksDB; metabolite binding; score 366
72. Prostaglandin E1: listed by MetaLinksDB; metabolite binding; score 271
73. Prostaglandin E2: listed by MetaLinksDB; metabolite binding; score 928
74. RLN3 (Relaxin-3): listed by NicheNet v1; predicted
75. Retinal: listed by MetaLinksDB; metabolite binding; score 322
76. SAA1 (Serum amyloid A-1 protein): listed by NicheNet v1; predicted
77. SST (Somatostatin): listed by NicheNet v1; predicted
78. Serotonin: listed by MetaLinksDB; metabolite binding; score 928
79. Tamsulosin: listed by MetaLinksDB; metabolite binding; score 325
80. Thioproperazine: listed by MetaLinksDB; metabolite binding; score 275
81. Thymidine: listed by MetaLinksDB; metabolite binding; score 205
82. Trazodone: listed by MetaLinksDB; metabolite binding; score 209
83. Trehalose: listed by MetaLinksDB; metabolite binding; score 322
84. Valsartan: listed by MetaLinksDB; metabolite binding; score 417; metabolite activation
85. beta-Ionone: listed by MetaLinksDB; metabolite binding; score 322